Organism: Homo sapiens

Regulation collected from pathway and interaction resources:
Binding partners, no direction known: POP1 [HINT, HPRD, IntAct, SPIKE; PMID 15096576, 30454648, 33961781, 17145710]; POP4 [HINT, HPRD, IntAct, SPIKE; PMID 15096576, 33961781, 17145710]; POP5 [HINT, HPRD, IntAct, SPIKE; PMID 15096576, 33961781, 17145710]; POP7 [HINT, HPRD, HuRI, IntAct, SPIKE; PMID 15096576, 29625199, 30454648, 33571640, 33961781, 32296183, 17145710]; RPP14 [HINT, HPRD, IntAct, SPIKE; PMID 15096576, 33961781, 17145710]; RPP38 [HINT, HPRD; PMID 15096576, 33961781]

Intercellular roles and location: intracellular

Target: RPP25
Identifier: Q9BUL9
Protein name: Ribonuclease P protein subunit p25